proferrorosamine A biosynthetic gene cluster from Erwinia rhapontici P45 (MIBiG BGC0003037)

Organism: Erwinia rhapontici P45 (NCBI taxon 55212)
Biosynthetic class: PKS, Type I (ketide length 2)
Locus: KT210364.1. Evidence linking the locus to the compound: Knock-out studies [PMID 26732708, doi:10.1099/mic.0.000231]
Annotation: completeness partial, quality high, entry pending.

Compounds
- proferrorosamine A: C10H10N2O2, 190.0742 Da; class Lysine-derived, Serine-derived, Linear polyketide; moieties pyridine, 4-dihydro-2H-pyrrole-2-carboxylic acid; SMILES O=C(C(CC1)N=C1C2=CC=CC=N2)O; bioactivity: siderophore, phytotoxic; structure evidence: NMR [doi:10.1007/bf01579553, doi:10.1099/mic.0.000231]; database ids pubchem:161545

Enzyme order: Proferrorosamine A => RosG>RosE>RosA>RosF>RosC|RosB (O=C(C(CC1)N=C1C2=CC=CC=N2)O) [doi:10.1099/mic.0.000231]

Genes, in cluster order
- rosG (AMB18973.1): RosG. predicted role: biosynthetic, additional; domains 2-Hacid_dh_C
- rosF (AMB18974.1): RosF. predicted role: biosynthetic; domain order PKS_KS(Hybrid-KS) - PKS_AT - PCP
- rosE (AMB18975.1): RosE. predicted role: biosynthetic, additional; domains DAO
- rosD (AMB18976.1): RosD
- AMB18977.1: RosC. predicted role: biosynthetic, additional; domains PALP
- rosB (AMB18978.1): RosB. predicted role: biosynthetic, additional; domain order Thioesterase
- rosA (AMB18979.1): RosA. predicted role: biosynthetic, additional; domain order AMP-binding

References: PMID 26732708, doi:10.1099/mic.0.000231, doi:10.1007/bf01579553